IMP biosynthesis via de novo pathway in Limosilactobacillus fermentum (strain NBRC 3956 / LMG 18251) (Lactobacillus fermentum)

Class: Purine metabolism

Sub-pathway: 5-amino-1-(5-phospho-D-ribosyl)imidazole from N(2)-formyl-N(1)-(5-phospho-D-ribosyl)glycinamide
Step 1 of 2: Phosphoribosylformylglycinamidine synthase subunit PurL, gene purL (LAF_0127), UniProt B2GF74, EC 6.3.5.3
  N(2)-formyl-N(1)-(5-phospho-beta-D-ribosyl)glycinamide + L-glutamine + ATP + H2O = 2-formamido-N(1)-(5-O-phospho-beta-D-ribosyl)acetamidine + L-glutamate + ADP + phosphate + H(+) [RHEA:17129]
  Location: Cytoplasm
  Function: Part of the phosphoribosylformylglycinamidine synthase complex involved in the purines biosynthetic pathway. Catalyzes the ATP-dependent conversion of formylglycinamide ribonucleotide (FGAR) and glutamine to yield formylglycinamidine ribonucleotide (FGAM) and glutamate. The FGAM synthase complex is composed of three subunits. PurQ produces an ammonia molecule by converting glutamine to glutamate. PurL transfers the ammonia molecule to FGAR to form FGAM in an ATP-dependent manner. PurS interacts with PurQ and PurL and is thought to assist in the transfer of the ammonia molecule from PurQ to PurL.
  Evidence for the pathway: by sequence model
Step 1 of 2: Phosphoribosylformylglycinamidine synthase subunit PurQ, gene purQ (LAF_0126), UniProt B2GF73, EC 6.3.5.3, 3.5.1.2
  N(2)-formyl-N(1)-(5-phospho-beta-D-ribosyl)glycinamide + L-glutamine + ATP + H2O = 2-formamido-N(1)-(5-O-phospho-beta-D-ribosyl)acetamidine + L-glutamate + ADP + phosphate + H(+) [RHEA:17129]
  L-glutamine + H2O = L-glutamate + NH4(+) [RHEA:15889]
  Location: Cytoplasm
  Function: Part of the phosphoribosylformylglycinamidine synthase complex involved in the purines biosynthetic pathway. Catalyzes the ATP-dependent conversion of formylglycinamide ribonucleotide (FGAR) and glutamine to yield formylglycinamidine ribonucleotide (FGAM) and glutamate. The FGAM synthase complex is composed of three subunits. PurQ produces an ammonia molecule by converting glutamine to glutamate. PurL transfers the ammonia molecule to FGAR to form FGAM in an ATP-dependent manner. PurS interacts with PurQ and PurL and is thought to assist in the transfer of the ammonia molecule from PurQ to PurL.
  Evidence for the pathway: by sequence model
Step 2 of 2: Phosphoribosylformylglycinamidine cyclo-ligase, gene purM (LAF_0129), UniProt B2GF76, EC 6.3.3.1
  2-formamido-N(1)-(5-O-phospho-beta-D-ribosyl)acetamidine + ATP = 5-amino-1-(5-phospho-beta-D-ribosyl)imidazole + ADP + phosphate + H(+) [RHEA:23032]
  Location: Cytoplasm
  Evidence for the pathway: by sequence model

Sub-pathway: 5-amino-1-(5-phospho-D-ribosyl)imidazole-4-carboxamide from 5-amino-1-(5-phospho-D-ribosyl)imidazole-4-carboxylate
Step 1 of 2: Phosphoribosylaminoimidazole-succinocarboxamide synthase, gene purC (LAF_0124), UniProt B2GF71, EC 6.3.2.6
  5-amino-1-(5-phospho-D-ribosyl)imidazole-4-carboxylate + L-aspartate + ATP = (2S)-2-[5-amino-1-(5-phospho-beta-D-ribosyl)imidazole-4-carboxamido]succinate + ADP + phosphate + 2 H(+) [RHEA:22628]
  Evidence for the pathway: by sequence model
